UCSF4226
Type: synthetic organic

Targets:
- MT1 receptor [MTNR1A] (agonist; pEC50 6.8; human; PMID 32040955)
- MT2 receptor [MTNR1B] (agonist; pEC50 8.1; human; PMID 32040955)